A drug

[Properties]
- Formula: C6432H9896N1696O2012S42. (C42H58ClN3O11S2)n
- Type: Antibody-drug conjugate

[Efficacy]
- Antineoplastic

[Targets]
- CEACAM5 (CD66e)
- TUBB

The drug described above: Tusamitamab ravtansine (USAN/INN)
KEGG drug D12310
Also called: Tusamitamab ravtansine (genetical recombination) (JAN)

[Classification]
- Target-based classification of drugs > Cell surface molecules and ligands > Other cell surface molecules > CD molecules > CEACAM5 (CD66e)
- Target-based classification of drugs > Not elsewhere classified > Cellular process > Cytoskeleton > TUBB

[Cross-references]
- CAS: 2254086-60-5
- PubChem: 497620723
